3-(9Z-octadecenoyl)-sn-glycerol (cpd40653) in ModelSEED biochemistry

formula C21H40O4, charge 0; SMILES CCCCCCCC/C=C\CCCCCCCC(=O)OC[C@H](O)CO; InChIKey RZRNAYUHWVFMIP-GDCKJWNLSA-N

Synonyms: (2R)-2,3-dihydroxypropyl (9Z)-octadec-9-enoate; (R)-1-monoolein; (R)-glyceryl 1-monooleate; MG[0:0/0:0/18:1(omega-9)]

ChEBI 75938

Formed in:
- H2O + 1,3-di-(9Z-octadecenoyl)-glycerol => H+ + Oleate + 3-(9Z-octadecenoyl)-sn-glycerol (rxn50847)
- H2O + 2,3-di-(9Z)-octadecenoyl-sn-glycerol => H+ + Oleate + 3-(9Z-octadecenoyl)-sn-glycerol (rxn51568)
Consumed in:
- 1,2-(9Z-octadecenoyl)-sn-glycero-3-phosphocholine + 3-(9Z-octadecenoyl)-sn-glycerol <=> 1,3-di-(9Z-octadecenoyl)-glycerol + (9Z-octadecenoyl)-sn-glycero-3-phosphocholine (rxn50866)